Relations of Homo sapiens XRCC6P5 in Comparative Toxicogenomics Database, through Pathway Commons

XRCC6P5 is affected by benzo[a]pyrene [PMID 27901495].